2-O-(alpha-D-Glucopyranosyl)-3-phospho-D-glycerate (cpd21036) in ModelSEED biochemistry

formula C9H14O12P, charge -3, mass 348.0; SMILES O=C([O-])[C@@H](COP(=O)([O-])[O-])O[C@H]1O[C@H](CO)[C@@H](O)[C@H](O)[C@H]1O; InChIKey RJDBNSZFZDWPFL-CECBSOHTSA-K

Synonyms: (2R)-2-(alpha-D-Glucopyranosyloxy)-3-(phosphonooxy)propanoate; (2R)-2-(alpha-D-glucopyranosyloxy)-3-(phosphonatooxy)propanoate; (2R)-2-(alpha-D-glucopyranosyloxy)-3-(phosphonooxy)propanoate; (2R)-2-O-(alpha-D-glucopyranosyl)-3-phospho-glycerate; 2-(alpha-D-glucopyranosyl)-3-phospho-D-glycerate; 2-O-(alpha-D-glucopyranosyl)-3-O-phosphonato-D-glycerate; 2-O-(alpha-D-glucopyranosyl)-3-phospho-D-glycerate(3-); 2-O-(alpha-D-glucopyranosyl)-3-phosphonato-D-glycerate

KEGG C19791; MetaCyc CPD-9189; ChEBI 62600

Formed in:
- 3-Phosphoglycerate + NDP-glucose <=> NDP + 2-O-(alpha-D-Glucopyranosyl)-3-phospho-D-glycerate (rxn16506, EC 2.4.1.266)
- 3-Phosphoglycerate + GDP-glucose <=> GDP + H+ + 2-O-(alpha-D-Glucopyranosyl)-3-phospho-D-glycerate (rxn22339, EC 2.4.1.-, 2.4.1.266)
- 3-Phosphoglycerate + UDP-GLUCOSE <=> UDP + H+ + 2-O-(alpha-D-Glucopyranosyl)-3-phospho-D-glycerate (rxn22342, EC 2.4.1.-)
- 3-Phosphoglycerate + NDP-alpha-D-glucoses <=> 2-O-(alpha-D-Glucopyranosyl)-3-phospho-D-glycerate + Nucleoside-Diphosphates (rxn25196, EC 2.4.1.266)
- UDP-glucose + 3-Phosphoglycerate <=> UDP + H+ + 2-O-(alpha-D-Glucopyranosyl)-3-phospho-D-glycerate (rxn37102, EC 2.4.1.-)
- 3-Phosphoglycerate + ADPglucose <=> ADP + H+ + 2-O-(alpha-D-Glucopyranosyl)-3-phospho-D-glycerate (rxn49997)
- 3-Phosphoglycerate + GDP-D-glucose <=> GDP + H+ + 2-O-(alpha-D-Glucopyranosyl)-3-phospho-D-glycerate (rxn49998)
Consumed in:
- H2O + 2-O-(alpha-D-Glucopyranosyl)-3-phospho-D-glycerate => Phosphate + 2-O-(alpha-D-Glucopyranosyl)-D-glycerate (rxn16507, EC 3.1.3.85)
- GDP-mannose + 2-O-(alpha-D-Glucopyranosyl)-3-phospho-D-glycerate <=> GDP + H+ + 2-O-[2-O-(alpha-D-Mannopyranosyl)-alpha-D-glucopyranosyl]-3-phospho-D-glycerate (rxn16510, EC 2.4.1.270)
- GDP-mannose + 2-O-(alpha-D-Glucopyranosyl)-3-phospho-D-glycerate <=> GDP + H+ + 2-[2-O-(alpha-D-mannopyranosyl)-alpha-D-glucopyranosyl]-3-phospho-D-glycerate (rxn22324, EC 2.4.1.270)